Organism: Homo sapiens
Source: CollecTRI2
Regulator class: DNA-binding transcription factor
Content: signed links from curated resources and from text mining of abstracts (ExTRI2); counts in brackets are statements of an increase or a decrease

Activated targets (12):
- ACKR3 (atypical chemokine receptor 3): ExTRI2 (2 up, 0 down); PMID 24742460, 18613121
- AMBN (ameloblastin): ExTRI2; PMID 23229549
- ARX (aristaless related homeobox): ExTRI2 (2 up, 0 down); PMID 24742460, 35318414
- CXCR4 (C-X-C motif chemokine receptor 4): ExTRI2; PMID 18613121
- ERBB4 (erb-b2 receptor tyrosine kinase 4): ExTRI2; PMID 18613121
- GUCY1A1 (guanylate cyclase 1 soluble subunit alpha 1): ExTRI2; PMID 24155296
- NPAS1 (neuronal PAS domain protein 1): ExTRI2; PMID 31811030
- PVALB (parvalbumin): ExTRI2; PMID 24837792, 30251953, 24742460, 25464914, 22983435
- SHH (sonic hedgehog signaling molecule): ExTRI2 (3 up, 0 down); PMID 21658586
- SOX6 (SRY-box transcription factor 6): ExTRI2; PMID 19709629, 35318414
- SST (somatostatin): ExTRI2 (4 up, 0 down); PMID 24837792, 19709629, 30251953, 24742460, 25464914, 22983435
- TTF1 (transcription termination factor 1): ExTRI2; PMID 23358112

Repressed targets (7):
- CDKN1C (cyclin dependent kinase inhibitor 1C): ExTRI2 (0 up, 3 down); PMID 26071365
- CTNNB1 (catenin beta 1): ExTRI2 (0 up, 3 down); PMID 28900494, 26129710
- FOXP1 (forkhead box P1): ExTRI2; PMID 26969076
- FOXP2 (forkhead box P2): ExTRI2; PMID 26969076
- NKX2-1 (NK2 homeobox 1): ExTRI2; PMID 21658586
- PITX2 (paired like homeodomain 2): ExTRI2 (0 up, 2 down); PMID 23229549
- SFRP2 (secreted frizzled related protein 2): ExTRI2; PMID 33596195

Targets with no sign in the literature, given a positive sign by the database's default rules (2):
- AKT1 (AKT serine/threonine kinase 1): ExTRI2; PMID 29863252
- SATB1 (SATB homeobox 1): ExTRI2; PMID 23142661

Regulator: LHX6 (LIM homeobox 6)
